A glycan

Properties
Composition: (CMP-Neu5Ac)1

Reactions
this glycan + G00393 <=> CMP + G00251 (R05905, EC 2.4.3.1)
this glycan + G00837 <=> CMP + G00251 (R05906, EC 2.4.3.1)
this glycan + Tn antigen <=> CMP + Sialyl-Tn antigen (R05911, EC 2.4.3.3)
this glycan + Thomsen-Friedenreich antigen <=> CMP + Sialyl T antigen (R05913, EC 2.4.3.4)
this glycan + Sialyl T antigen <=> CMP + G00027 (R05914, EC 2.4.3.3, 2.4.3.7)
this glycan + Lactosylceramide <=> CMP + GM3 (R05937, EC 2.4.3.9)
this glycan + GM3 <=> CMP + GD3 (R05940, EC 2.4.3.8)
this glycan + GM1 <=> CMP + GD1a (R05942, EC 2.4.3.2, 2.4.99.2)
this glycan + GD1a <=> CMP + GT1a (R05943, EC 2.4.3.-)
this glycan + GD1a <=> CMP + GT1aalpha (R05945)
this glycan + GD3 <=> CMP + GT3 (R05947, EC 2.4.3.8)
this glycan + GD1b <=> CMP + GT1b (R05949, EC 2.4.3.2)
this glycan + GT1b <=> CMP + GQ1b (R05950, EC 2.4.99.-)
this glycan + GT1b <=> CMP + GQ1balpha (R05951)
this glycan + GT1c <=> CMP + GQ1c (R05954, EC 2.4.3.-)
this glycan + GQ1c <=> CMP + GP1c (R05955, EC 2.4.99.-)
this glycan + Asialo-GM1 <=> CMP + GM1b (R05957, EC 2.4.3.2)
this glycan + GM1b <=> CMP + GD1c (R05958)
this glycan + GM1b <=> CMP + GD1a (R05959, EC 2.4.3.7)
this glycan + Galactosylgloboside <=> CMP + Monosialylgalactosylgloboside (R05967, EC 2.4.3.2)
2 this glycan + G00017 <=> 2 CMP + DS 3 (R05990, EC 2.4.3.1)
this glycan + GT1a <=> CMP + GQ1b (R05995, EC 2.4.3.8)
this glycan + GD1a <=> CMP + GT1b (R06000, EC 2.4.3.8)
this glycan + Asialo-GM1 <=> CMP + GM1 (R06003, EC 2.4.3.9)
this glycan + GM1 <=> CMP + GD1b (R06005, EC 2.4.3.8)
this glycan + GA2 <=> CMP + GM2 (R06007, EC 2.4.3.9)
this glycan + GM2 <=> CMP + GD2 (R06009, EC 2.4.3.8)
this glycan + Paragloboside <=> CMP + Sialyl-3-paragloboside (R06026, EC 2.4.3.6)
this glycan + Sialyl-3-paragloboside <=> CMP + 3',8'-LD1 (R06032, EC 2.4.3.8)
this glycan + nLc6Cer <=> CMP + VI3NeuAc-nLc6Cer (R06037, EC 2.4.3.6)
Lactosylceramide + this glycan <=> GM3 + CMP (R06121, EC 2.4.3.1)
this glycan + Lc4Cer <=> CMP + 3'-isoLM1 (R06153, EC 2.4.3.6)
N-Acetyllactosamine + this glycan <=> 6'-Sialyllactosamine + CMP (R06188, EC 2.4.3.1)
this glycan + Paragloboside <=> CMP + Sialyl-6-paragloboside (R06215, EC 2.4.3.-)
this glycan + nLc6Cer <=> CMP + VI6NeuAc-nLc6Cer (R06216, EC 2.4.3.-)
this glycan + V3Fuc-nLc6Cer <=> CMP + G00091 (R06232, EC 2.4.3.-)
this glycan + G04854 <=> CMP + G04461 (R06273, EC 2.4.3.3)
this glycan + G04461 <=> CMP + G04135 (R06274, EC 2.4.99.-)
this glycan + G13054 <=> CMP + G05914 (R09297, EC 2.4.3.6)
this glycan + G13054 <=> CMP + G10982 (R09298, EC 2.4.3.1)
this glycan + Thomsen-Friedenreich antigen <=> CMP + G10794 (R12704, EC 2.4.3.3)
Monosialylgalactosylgloboside + this glycan <=> V3(NeuAc)2-Gb5Cer + CMP (R13175, EC 2.4.3.8)
this glycan + G13351 <=> CMP + G13352 (R13392)

Networks
N-Glycan biosynthesis (nt06015)

Name of this glycan: CMP-N-acetylneuraminate
KEGG glycan G10616
Also called: CMP-N-acetylneuraminic acid; (CMP-Neu5Ac)1

Comment
Same as: C00128
